Automatic matches of the figure's words to Homo sapiens gene names (unchecked): PTEN, MTOR, SRC, HIF1A, CDH1, CDH2, BAX

Caption: Proposed mechanisms behind the anticancer activities of CO released from CO-RMs. The anticancer actions of CO-RMs is mainly associated with the inhibition of cell proliferation, angiogenesis, and invasion and metastasis as well as the induction of apoptosis. As mitochondria and NADPH oxidase, which are known the major sources of intracellular ROS, have been implicated as the targets of CO action, ROS seem likely to play important roles in the signaling pathways by which CO-RMs exert their actions. While CO may downregulate the ROS generation to inhibit different pro-tumorigenic pathways, CO at higher concentrations can increase the levels of ROS to induce the mitochondrial-mediated apoptotic pathway. Thus, CO-RMs can take advantages of both sides of ROS to provide therapeutic benefits in specific scenario. Moreover, CO-RMs may also act as promising candidates that target the cancer metabolic reprogramming by eliciting anti-Warburg effect.
Paper: The potentials of carbon monoxide-releasing molecules in cancer treatment: An outlook from ROS biology and medicine. Thi Thuy Tien Vo, et al. Redox Biol. 2021 Oct;46:102124. PMC8427320, F3
Pathway figure: Potentials of carbon monoxide-releasing molecules in cancer treatment: An outlook from ROS biology and medicine
